PdhR - Oceanospirillales/Alteromonadales
Oceanospirillales/Alteromonadales, RegPrecise 3

Biological process: Pyruvate metabolism
Effector: Pyruvate
Regulator family: GntR/Others
Regulator type: Transcription factor
Regulation mode: repressor
Genomes: Oceanospirillum sp. MED92 (3 genes); Hahella chejuensis KCTC 2396 (3 genes)
Most common sites: ATTGGTATTACCAAT, ATTGGTCTTACCAAT, ATTGGTCATACCAGT

Regulated gene orthologs, most conserved first:
- pdhR (Lactate-responsive regulator LldR in Enterobacteria, GntR family): 2 of 2 genomes (MED92_16130, HCH_01271)
- aceE (Pyruvate dehydrogenase E1 component (EC 1.2.4.1)): 2 of 2 genomes (MED92_16125, HCH_01272)
- aceF (Dihydrolipoamide acetyltransferase component of pyruvate dehydrogenase complex (EC 2.3.1.12)): 2 of 2 genomes (MED92_16120, HCH_01273)
